The Putative Lipid IV Exporter (YhjD) Family (TC 9.B.126)

Transporter Classification Database family. Class 9: Incompletely Characterized Transport Systems; subclass 9.B: Putative transport proteins. 14 transport systems.

9.B.126.1.1  Putative lipid exporter, YhjD; suppressor of MsbA and KDO essentiality. (337aas; 6 TMSs) (Mamat et al., 2008).
Example: YhjD of E. coli (P37642) [Bacteria]
Substrates: lipid
Protein: yhjD (P37642) - Inner membrane protein YhjD - Escherichia coli (strain K12) - 6 TMS - Cell inner membrane / Multi-pass membrane protein
PMIDs: 8041620, 9278503, 16738553, 15919996
Pfam: PF03631

9.B.126.1.2  Virulence factor, BrkB, essential for resistance to complement-dependent killing by serum.
Example: BrkB of Bifidobacterium longum (I3AVH2) [Bacteria]
Protein: I3AVH2 - Virulence factor BrkB - Bifidobacterium longum subsp. longum 35B - 6 TMS

9.B.126.1.3  Uncharacterized protein of 401 aas and 6 or 7 TMSs.
Example: UP of Microbacterium maritypicum
Protein: T5KJT2 - Uncharacterized protein - Microbacterium maritypicum MF109 - 6 TMS

9.B.126.1.4  Uncharacterized protein of 341 aas and 7 TMSs.
Example: UP of Rhodococcus equi (Corynebacterium equi)
Protein: E4WKH2 - Putative ribonuclease BN - Rhodococcus equi (strain 103S) - 7 TMS

9.B.126.1.5  Uncharacterized protein of 341 aas and 6 TMSs.
Example: UP of Kitasatospora setae (Streptomyces setae)
Protein: E4N6G8 - Putative ribonuclease - Kitasatospora setae (strain ATCC 33774 / DSM 43861 / JCM 3304 / KCC A-0304 / NBRC 14216 / KM-6054) - 6 TMS

9.B.126.2.1  Predicted inner membrane protein; YihY
Example: YihY of E. coli (P0A8K8) [Bacteria]
Protein: yihY (P0A8K8) - UPF0761 membrane protein YihY - Escherichia coli (strain K12) - 6 TMS - Cell inner membrane / Multi-pass membrane protein
PMIDs: 8955422, 8346018, 9278503, 16738553, 15764599, 15919996
Pfam: PF03631

9.B.126.2.2  6 TMS protein of 396 aas; virulence factor of the BrkB family.
Example: Membrane protein of Fusobacterium nucleatum [Fusobacteria]
Protein: Q7P7W4 - Ribonuclease BN - Fusobacterium nucleatum subsp. vincentii ATCC 49256 - 6 TMS - Cell inner membrane / Multi-pass membrane protein

9.B.126.2.3  Uncharacterized protein of 794 aas
Example: UP of Leptospira interrogans [Spirochaetes]
Protein: Q8F2V5 - Ribonuclease BN - Leptospira interrogans serogroup Icterohaemorrhagiae serovar Lai (strain 56601) - 7 TMS

9.B.126.2.4  uncharacterized protein of 304 aas and 6 TMSs
Example: UP of Maricaulis maris [Proteobacteria]
Protein: Q0APL7 - Ribonuclease BN - Maricaulis maris (strain MCS10) - 6 TMS

9.B.126.2.5  Uncharacterized YihY family protein of 299 aas and 7 TMSs
Example: YihY family protein of Lactobacillus fermentum [Firmicutes]
Protein: D0DT64 - YihY family protein - Lactobacillus fermentum 28-3-CHN - 6 TMS

9.B.126.2.6  Uncharacterized protein of 306 aas and 6 TMSs
Example: UP of Cyanothece sp. (strain PCC 7425)
Protein: B8HSD7 - Ribonuclease BN - Cyanothece sp. (strain PCC 7425 / ATCC 29141) - 6 TMS - Cell inner membrane / Multi-pass membrane protein

9.B.126.2.7  Uncharacterized protein of 284 aas and 6 TMSs
Example: UP of Firmicutes bacterium CAG:114
Protein: R5HFF1 - YihY family protein - Firmicutes bacterium CAG:114 - 6 TMS

9.B.126.2.8  Uncharacterized protein of 265 aas and 6 TMSs.
Example: UP of Thermus thermophilus
Protein: Q72HC9 - Uncharacterized protein - Thermus thermophilus (strain HB27 / ATCC BAA-163 / DSM 7039) - 6 TMS

9.B.126.2.9  Uncharacterized protein of 363 aas and 6 TMSs.
Example: UP of Arthrobacter agilis
Protein: AUZ87169.1 - ribonuclease BN - Arthrobacter agilis - 6 TMS